Reaction: NADP+ + 17alpha-Hydroxypregnenolone <-> H+ + NADPH + 17alpha-Hydroxyprogesterone (SABIO-RK)